L-leucine degradation in Clostridioides difficile (Peptoclostridium difficile)

Class: Amino-acid degradation

Member: (R)-2-hydroxy-4-methylpentanoate CoA-transferase, gene hadA, UniProt Q5U921, EC 2.8.3.24
  4-methylpentanoyl-CoA + (2R)-hydroxy-4-methylpentanoate => (R)-2-hydroxy-4-methylpentanoyl-CoA + 4-methylpentanoate [RHEA:49440] PMID:16957230
  Function: Involved in the reductive branch of L-leucine fermentation (PubMed:16957230). Catalyzes the transfer of the CoA moiety from 4-methylpentanoyl-CoA (isocaproyl-CoA) to (R)-2-hydroxy-4-methylpentanoate ((R)-2-hydroxyisocaproate), leading to the formation of (R)-2-hydroxy-4-methylpentanoyl-CoA (PubMed:16957230). Other CoA thioesters, such as acetyl-CoA or butyryl-CoA, are not accepted as substrates (PubMed:16957230).
  Evidence for the pathway: curator inference (PMID:16957230)
Member: D-2-hydroxyacid dehydrogenase (NAD(+)), gene ldhA, UniProt Q5U922, EC 1.1.1.345
  a 2-oxocarboxylate + NADH + H(+) => a (2R)-2-hydroxycarboxylate + NAD(+) [RHEA:35643] PMID:16957230
  4-methyl-2-oxopentanoate + NADH + H(+) => (2R)-hydroxy-4-methylpentanoate + NAD(+) [RHEA:10052] PMID:16957230
  Function: Involved in the reductive branch of L-leucine fermentation (PubMed:16957230). Catalyzes the NADH-dependent reduction of 4-methyl-2-oxopentanoate (2-oxoisocaproate) to (R)-2-hydroxy-4-methylpentanoate ((R)-2-hydroxyisocaproate) (PubMed:16957230). For the reverse reaction, the enzyme accepts (R)- but not (S)-2-hydroxy-4-methylpentanoate (PubMed:16957230). Can also use 2-oxopentanoate, 2-oxohexanoate and phenylpyruvate but not 2-oxoisovalerate and 2-oxobutyrate (PubMed:16957230). Cannot use NADPH (PubMed:16957230).
  Evidence for the pathway: curator inference (PMID:16957230)
